Reaction: 6-methyl-3-oxo-heptanoyl-ACP + CO2 + ACP = Malonyl-acyl-carrierprotein- + 4-methyl-pentanoyl-ACP
Not balanced or not checked.
Compounds:
- 6-methyl-3-oxo-heptanoyl-ACP (MNXM10369; seedM:cpd11550)
- CO2 (MNXM13; chebi:16526), CO2, charge 0, SMILES O=C=O
- ACP (MNXM740696; seedM:cpd11493)
- Malonyl-acyl-carrierprotein- (MNXM731940; seedM:cpd11492)
- 4-methyl-pentanoyl-ACP (MNXM8148; seedM:cpd11549)

The same reaction in each source database:
- ModelSEED: Malonyl-acyl-carrierprotein- + 4-methyl-pentanoyl-ACP = CO2 + ACP + 6-methyl-3-oxo-heptanoyl-ACP

Names: 4-methyl-pentanoyl-ACP:malonyl-[acyl-carrier-protein] C-acyltransferase (decarboxylating)
EC numbers: 2.3.1.0
Source identifiers: ModelSEED rxn05413
MetaNetX MNXR134910
